MNXR140569: reaction in the MetaNetX namespace

Reaction: asterriquinone C1 = terrequinone A
Not balanced or not checked.
Compounds:
- asterriquinone C1 (MNXM1100517; chebi:192557), C27H21N2O4, charge -1, SMILES C=CC(C)(C)C1=C(C2=C([O-])C(=O)C(C3=CNC4=CC=CC=C43)=C(O)C2=O)C2=CC=CC=C2N1
- terrequinone A (MNXM1100778; metacycM:CPD-16846), C32H30N2O3, charge 0, SMILES C=CC(C)(C)C1=C(C2=C(CC=C(C)C)C(=O)C(C3=CNC4=CC=CC=C43)=C(O)C2=O)C2=CC=CC=C2N1

The same reaction in each source database:
- MetaCyc RXN-15610: asterriquinone C1 => terrequinone A
- ModelSEED rxn44972: asterriquinone C1 = 2-hydroxy-6-(1H-indol-3-yl)-5-(3-methylbut-2-en-1-yl)-3-[2-(2-methylbut-3-en-2-yl)-1H-indol-3-yl]-1,4-benzoquinone
